# TRAMP complex variant 5-1
Organism: Saccharomyces cerevisiae S288C
Complex Portal accession: CPX-1680
Also called: TRF5 complex; TRAMP5 complex; Trf4/5–Air1/2–Mtr4 polyadenylation complex

Recognises and bind to pre-ribosomal RNA and snoRNAs leading to their rapid degradation by the nuclear exosome (CPX-599). Adds a short oligo(A) tail to the RNA which is assumed to make it a better substrate for 3'-end degradation. There is evidence that the various TRAMP complexes (CPX-1678, CPX-1679, CPX-1680) exhibit some substrate specificity with TRAMP5-1 preferentially targeting the ITS1 spacer region of 35S pre-rRNA

Properties: MTR4 contains a distinctive arch domain (IPR025696) consisting of a beta-barrel stalk inserted into a DExH core. The arch domain is specifically bound by ribosomal biogenesis factors carrying an arch-interacting motif (AIM), enabling direct MTR4 recruitment to pre-ribosomal RNAs. When bound to the exosome, MTR4 is positioned at the entrance to the central lumen enabling RNAs to pass through its helicase domain directly into the exosome.

Gene Ontology: RNA helicase activity (GO:0003724); TRAMP complex (GO:0031499); RNA binding (GO:0003723); RNA fragment catabolic process (GO:0000292); 5'-3' RNA polymerase activity (GO:0034062)

Components:
- AIR1 (Protein AIR1, UniProt P40507)
- MTR4 (ATP-dependent RNA helicase DOB1, UniProt P47047)
- TRF5 (Poly(A) RNA polymerase protein 1, UniProt P48561)

EC: 2.7.7.19
Rhea reactions: RHEA:11332
Evidence: physical interaction evidence used in manual assertion (ECO:0000353); intact:EBI-2206291
References: PMID 18657638, PMID 32561742